MNXR152136: Beta glucosidase methyl alpha D glucoside

Reaction: D-glucose + methanol = Alpha Methyl D glucoside + H2O
Not balanced or not checked.
Compounds:
- D-glucose (MNXM1364061; chebi:4167), C6H12O6, charge 0, SMILES OC[C@H]1OC(O)[C@H](O)[C@@H](O)[C@@H]1O
- methanol (MNXM729799; chebi:17790), CH4O, charge 0, SMILES [H]OC([H])([H])[H]
- Alpha Methyl D glucoside (MNXM730508; biggM:madg)
- H2O (WATER; mnx:WATER), H2O, charge 0, SMILES [H]O[H]
EC numbers: 3.2.1.21 (beta-glucosidase)

The same reaction in each source database:
- BiGG BG_MADG (Beta glucosidase methyl alpha D glucoside): D-Glucose + Methanol = H2O H2O + Alpha Methyl D glucoside C7H14O6
